MNXR165256: reaction in the MetaNetX namespace

Reaction: coproporphyrin III + 6 H2O = 3 H2O2 + coproporphyrinogen III
Mass and charge balanced.
Compounds:
- coproporphyrin III (MNXM164684; chebi:131725), C36H34N4O8, charge -4, SMILES CC1=C2/C=C3\N=C(/C=C4\N/C(=C\C5=N/C(=C\C(=C1CCC(=O)[O-])N2)C(C)=C5CCC(=O)[O-])C(C)=C4CCC(=O)[O-])C(CCC(=O)[O-])=C3C
- H2O (WATER; mnx:WATER), H2O, charge 0, SMILES [H]O[H]
- H2O2 (MNXM732620; chebi:16240), H2O2, charge 0, SMILES [H]OO[H]
- coproporphyrinogen III (MNXM735625; chebi:57309), C36H40N4O8, charge -4, SMILES CC1=C2CC3=C(C)C(CCC(=O)[O-])=C(CC4=C(CCC(=O)[O-])C(C)=C(CC5=C(CCC(=O)[O-])C(C)=C(CC(=C1CCC(=O)[O-])N2)N5)N4)N3

The same reaction in each source database:
- MetaCyc RXN0-7325: coproporphyrinogen III + 3 hydrogen peroxide => coproporphyrin III + 6 H2O
